Reaction: 4 Hydroxypentanoyl CoA (MNXM1091958) + NADP(+) (MNXM5) = 4 Oxopentanoyl CoA (MNXM1091973) + NADPH (MNXM738702)
Not balanced or not checked.
Compounds:
- 4 Hydroxypentanoyl CoA (MNXM1091958; biggM:4hptcoa)
- NADP(+) (MNXM5; chebi:58349), C21H25N7O17P3, charge -3, SMILES NC(=O)C1=CC=C[N+]([C@@H]2O[C@H](COP(=O)([O-])OP(=O)([O-])OC[C@H]3O[C@@H](N4C=NC5=C4N=CN=C5N)[C@H](OP(=O)([O-])[O-])[C@@H]3O)[C@@H](O)[C@H]2O)=C1
- 4 Oxopentanoyl CoA (MNXM1091973; biggM:4oxptcoa)
- NADPH (MNXM738702; chebi:57783), C21H26N7O17P3, charge -4, SMILES NC(=O)C1=CN([C@@H]2O[C@H](COP(=O)([O-])OP(=O)([O-])OC[C@H]3O[C@@H](N4C=NC5=C4N=CN=C5N)[C@H](OP(=O)([O-])[O-])[C@@H]3O)[C@@H](O)[C@H]2O)C=CC1

The same reaction in each source database:
- BiGG: Nicotinamide adenine dinucleotide phosphate + 4 Hydroxypentanoyl CoA = H+ + Nicotinamide adenine dinucleotide phosphate - reduced + 4 Oxopentanoyl CoA

Names: 4 Oxopentanoyl CoA 4 dehydrogenase (NADP)

Source identifiers: BiGG 4OXPTCOADHy
MetaNetX MNXR154038
